Reaction: (S)-4(1-methylpyrrolidin-2-yl)-3-oxobutanoate,[reduced NADPH---hemoprotein reductase]:oxygen oxidoreductase (excogone forming)
KEGG reaction R13495

Equation
(S)-4-(1-Methylpyrrolidin-2-yl)-3-oxobutanoate + [Reduced NADPH---hemoprotein reductase] + Oxygen <=> Ecgonone + [Oxidized NADPH---hemoprotein reductase] + 2 H2O

Compounds
* H2O (C00001, H2O)
* Oxygen (C00007, O2)
* [Reduced NADPH---hemoprotein reductase] (C03024)
* [Oxidized NADPH---hemoprotein reductase] (C03161)
* (S)-4-(1-Methylpyrrolidin-2-yl)-3-oxobutanoate (C23035)
* Ecgonone (C23036, C9H13NO3)

Enzymes
* ecgonone synthase (EC 1.14.14.194)
